Smith2013 - Regulation of Insulin Signalling by Oxidative Stress (BioModels BIOMD0000000474) (part 6 of 8)

Organism: Rattus
Publication: PMID 23705851
Annotated as: GO:1900407, GO:0008286, DOID:9351

Smith2013 - Regulation of Insulin Signalling by Oxidative Stress
The model describes insulin signalling (in rodent adipocytes), which includes in addition to the core pathway, the transcriptional feedback through the Forkhead box type O (FOXO) transcription factor and interaction with oxidative stress.
This model is described in the article:
Computational modelling of the regulation of Insulin signalling by oxidative stress.
Smith GR, Shanley DP.
BMC Syst Biol. 2013 May 24;7:41.
Abstract:
BACKGROUND: Existing models of insulin signalling focus on short term dynamics, rather than the longer term dynamics necessary to understand many physiologically relevant behaviours. We have developed a model of insulin signalling in rodent adipocytes that includes both transcriptional feedback through the Forkhead box type O (FOXO) transcription factor, and interaction with oxidative stress, in addition to the core pathway. In the model Reactive Oxygen Species are both generated endogenously and can be applied externally. They regulate signalling though inhibition of phosphatases and induction of the activity of Stress Activated Protein Kinases, which themselves modulate feedbacks to insulin signalling and FOXO.
RESULTS: Insulin and oxidative stress combined produce a lower degree of activation of insulin signalling than insulin alone. Fasting (nutrient withdrawal) and weak oxidative stress upregulate antioxidant defences while stronger oxidative stress leads to a short term activation of insulin signalling but if prolonged can have other effects including degradation of the insulin receptor substrate (IRS1) and FOXO. At high insulin the protective effect of moderate oxidative stress may disappear.
CONCLUSION: Our model is consistent with a wide range of experimental data, some of which is difficult to explain. Oxidative stress can have effects that are both up- and down-regulatory on insulin signalling. Our model therefore shows the complexity of the interaction between the two pathways and highlights the need for such integrated computational models to give insight into the dysregulation of insulin signalling along with more data at the individual level.A complete SBML model file can be downloaded from BIOMODELS (https://www.ebi.ac.uk/biomodels-main) with unique identifier MODEL1212210000.Other files and scripts are available as additional files with this journal article and can be downloaded from https://github.com/graham1034/Smith2012_insulin_signalling.

343. transcription of SOD2 by dnabound_Foxo1_Pa1_Pd0_Pe0_pUb0: null [cytoplasm] => nucleus_RNA_SOD2 [nucleus]
   modifiers: dnabound_Foxo1_Pa1_Pd0_Pe0_pUb0 [dnabound] (raises the rate)
   rate = function_343(dnabound, dnabound_Foxo1_Pa1_Pd0_Pe0_pUb0, ktranscr)
   with ktranscr = 0.95
344. transcription of InR by dnabound_Foxo1_Pa1_Pd0_Pe0_pUb1: null [cytoplasm] => nucleus_RNA_InR [nucleus]
   modifiers: dnabound_Foxo1_Pa1_Pd0_Pe0_pUb1 [dnabound] (raises the rate)
   rate = function_344(dnabound, dnabound_Foxo1_Pa1_Pd0_Pe0_pUb1, ktranscr)
   with ktranscr = 0.24
345. transcription of SOD2 by dnabound_Foxo1_Pa1_Pd0_Pe0_pUb1: null [cytoplasm] => nucleus_RNA_SOD2 [nucleus]
   modifiers: dnabound_Foxo1_Pa1_Pd0_Pe0_pUb1 [dnabound] (raises the rate)
   rate = function_345(dnabound, dnabound_Foxo1_Pa1_Pd0_Pe0_pUb1, ktranscr)
   with ktranscr = 0.95
346. transcription of InR by dnabound_Foxo1_Pa1_Pd0_Pe1_pUb0: null [cytoplasm] => nucleus_RNA_InR [nucleus]
   modifiers: dnabound_Foxo1_Pa1_Pd0_Pe1_pUb0 [dnabound] (raises the rate)
   rate = function_346(dnabound, dnabound_Foxo1_Pa1_Pd0_Pe1_pUb0, ktranscr)
   with ktranscr = 0.24
347. transcription of SOD2 by dnabound_Foxo1_Pa1_Pd0_Pe1_pUb0: null [cytoplasm] => nucleus_RNA_SOD2 [nucleus]
   modifiers: dnabound_Foxo1_Pa1_Pd0_Pe1_pUb0 [dnabound] (raises the rate)
   rate = function_347(dnabound, dnabound_Foxo1_Pa1_Pd0_Pe1_pUb0, ktranscr)
   with ktranscr = 0.95
348. transcription of InR by dnabound_Foxo1_Pa1_Pd0_Pe1_pUb1: null [cytoplasm] => nucleus_RNA_InR [nucleus]
   modifiers: dnabound_Foxo1_Pa1_Pd0_Pe1_pUb1 [dnabound] (raises the rate)
   rate = function_348(dnabound, dnabound_Foxo1_Pa1_Pd0_Pe1_pUb1, ktranscr)
   with ktranscr = 0.24
349. transcription of SOD2 by dnabound_Foxo1_Pa1_Pd0_Pe1_pUb1: null [cytoplasm] => nucleus_RNA_SOD2 [nucleus]
   modifiers: dnabound_Foxo1_Pa1_Pd0_Pe1_pUb1 [dnabound] (raises the rate)
   rate = function_349(dnabound, dnabound_Foxo1_Pa1_Pd0_Pe1_pUb1, ktranscr)
   with ktranscr = 0.95
350. transcription of InR by dnabound_Foxo1_Pa1_Pd1_Pe0_pUb0: null [cytoplasm] => nucleus_RNA_InR [nucleus]
   modifiers: dnabound_Foxo1_Pa1_Pd1_Pe0_pUb0 [dnabound] (raises the rate)
   rate = function_350(dnabound, dnabound_Foxo1_Pa1_Pd1_Pe0_pUb0, ktranscr)
   with ktranscr = 0.24
351. transcription of SOD2 by dnabound_Foxo1_Pa1_Pd1_Pe0_pUb0: null [cytoplasm] => nucleus_RNA_SOD2 [nucleus]
   modifiers: dnabound_Foxo1_Pa1_Pd1_Pe0_pUb0 [dnabound] (raises the rate)
   rate = function_351(dnabound, dnabound_Foxo1_Pa1_Pd1_Pe0_pUb0, ktranscr)
   with ktranscr = 0.95
352. transcription of InR by dnabound_Foxo1_Pa1_Pd1_Pe0_pUb1: null [cytoplasm] => nucleus_RNA_InR [nucleus]
   modifiers: dnabound_Foxo1_Pa1_Pd1_Pe0_pUb1 [dnabound] (raises the rate)
   rate = function_352(dnabound, dnabound_Foxo1_Pa1_Pd1_Pe0_pUb1, ktranscr)
   with ktranscr = 0.24
353. transcription of SOD2 by dnabound_Foxo1_Pa1_Pd1_Pe0_pUb1: null [cytoplasm] => nucleus_RNA_SOD2 [nucleus]
   modifiers: dnabound_Foxo1_Pa1_Pd1_Pe0_pUb1 [dnabound] (raises the rate)
   rate = function_353(dnabound, dnabound_Foxo1_Pa1_Pd1_Pe0_pUb1, ktranscr)
   with ktranscr = 0.95
354. transcription of InR by dnabound_Foxo1_Pa1_Pd1_Pe1_pUb0: null [cytoplasm] => nucleus_RNA_InR [nucleus]
   modifiers: dnabound_Foxo1_Pa1_Pd1_Pe1_pUb0 [dnabound] (raises the rate)
   rate = function_354(dnabound, dnabound_Foxo1_Pa1_Pd1_Pe1_pUb0, ktranscr)
   with ktranscr = 0.24
355. transcription of SOD2 by dnabound_Foxo1_Pa1_Pd1_Pe1_pUb0: null [cytoplasm] => nucleus_RNA_SOD2 [nucleus]
   modifiers: dnabound_Foxo1_Pa1_Pd1_Pe1_pUb0 [dnabound] (raises the rate)
   rate = function_355(dnabound, dnabound_Foxo1_Pa1_Pd1_Pe1_pUb0, ktranscr)
   with ktranscr = 0.95
356. transcription of InR by dnabound_Foxo1_Pa1_Pd1_Pe1_pUb1: null [cytoplasm] => nucleus_RNA_InR [nucleus]
   modifiers: dnabound_Foxo1_Pa1_Pd1_Pe1_pUb1 [dnabound] (raises the rate)
   rate = function_356(dnabound, dnabound_Foxo1_Pa1_Pd1_Pe1_pUb1, ktranscr)
   with ktranscr = 0.24
357. transcription of SOD2 by dnabound_Foxo1_Pa1_Pd1_Pe1_pUb1: null [cytoplasm] => nucleus_RNA_SOD2 [nucleus]
   modifiers: dnabound_Foxo1_Pa1_Pd1_Pe1_pUb1 [dnabound] (raises the rate)
   rate = function_357(dnabound, dnabound_Foxo1_Pa1_Pd1_Pe1_pUb1, ktranscr)
   with ktranscr = 0.95
358. basal transcription of InR: null [cytoplasm] => nucleus_RNA_InR [nucleus]
   rate = function_358(v)
   with v = 5
359. export of InR RNA: nucleus_RNA_InR [nucleus] => cytoplasm_RNA_InR [cytoplasm]
   modifier: nucleus_RNA_InR [nucleus]
   rate = function_359(kexp, nucleus, nucleus_RNA_InR)
   with kexp = 0.22
360. cyto degr of InR RNA: cytoplasm_RNA_InR [cytoplasm] => null [cytoplasm]
   modifier: cytoplasm_RNA_InR [cytoplasm]
   rate = cytoplasm * function_360(cytoplasm, cytoplasm_RNA_InR, kmdeg)
   with kmdeg = 5.622
361. translation of InR: null [cytoplasm] => cytoplasm_InR [cytoplasm]
   modifiers: cytoplasm_RNA_InR [cytoplasm] (raises the rate)
   rate = cytoplasm * function_361(cytoplasm, cytoplasm_RNA_InR, ktransl)
   with ktransl = 2.46
362. degradation of InR protein: cytoplasm_InR [cytoplasm] => null [cytoplasm]
   modifier: cytoplasm_InR [cytoplasm]
   rate = cytoplasm * function_362(cytoplasm, cytoplasm_InR, kpdeg)
   with kpdeg = 0.0044
363. basal transcription of SOD2: null [cytoplasm] => nucleus_RNA_SOD2 [nucleus]
   rate = function_358(v)
   with v = 15
364. export of SOD2 RNA: nucleus_RNA_SOD2 [nucleus] => cytoplasm_RNA_SOD2 [cytoplasm]
   modifier: nucleus_RNA_SOD2 [nucleus]
   rate = function_363(kexp, nucleus, nucleus_RNA_SOD2)
   with kexp = 0.22
365. cyto degr of SOD2 RNA: cytoplasm_RNA_SOD2 [cytoplasm] => null [cytoplasm]
   modifier: cytoplasm_RNA_SOD2 [cytoplasm]
   rate = cytoplasm * function_364(cytoplasm, cytoplasm_RNA_SOD2, kmdeg)
   with kmdeg = 5.622
366. translation of SOD2: null [cytoplasm] => cytoplasm_SOD2 [cytoplasm]
   modifiers: cytoplasm_RNA_SOD2 [cytoplasm] (raises the rate)
   rate = cytoplasm * function_365(cytoplasm, cytoplasm_RNA_SOD2, ktransl)
   with ktransl = 1.23
367. degradation of SOD2 protein: cytoplasm_SOD2 [cytoplasm] => null [cytoplasm]
   modifier: cytoplasm_SOD2 [cytoplasm]
   rate = cytoplasm * function_366(cytoplasm, cytoplasm_SOD2, kpdeg)
   with kpdeg = 0.0019

Rules and equations
- JNK_plus_JNK_P = (JNK * cytoplasm + JNK_P * cytoplasm) / cytoplasm
- IKK_plus_IKK_P = (IKK * cytoplasm + IKK_P * cytoplasm) / cytoplasm
- DUSP_plus_DUSP_ox = (DUSP * cytoplasm + DUSP_ox * cytoplasm) / cytoplasm
- k_ros_perm = ros_perm * membrane_area
- insconc = Ins * extracellular / (navo * vextracellular)
- Foxo1_Pa0_tot = (cytoplasm_Foxo1_Pa0_Pd0_Pe0_pUb0 * cytoplasm + nucleus_Foxo1_Pa0_Pd0_Pe0_pUb0 * nucleus + dnabound_Foxo1_Pa0_Pd0_Pe0_pUb0 * dnabound + cytoplasm_Foxo1_Pa0_Pd0_Pe0_pUb1 * cytoplasm + nucleus_Foxo1_Pa0_Pd0_Pe0_pUb1 * nucleus + dnabound_Foxo1_Pa0_Pd0_Pe0_pUb1 * dnabound + cytoplasm_Foxo1_Pa0_Pd0_Pe1_pUb0 * cytoplasm + nucleus_Foxo1_Pa0_Pd0_Pe1_pUb0 * nucleus + dnabound_Foxo1_Pa0_Pd0_Pe1_pUb0 * dnabound + cytoplasm_Foxo1_Pa0_Pd0_Pe1_pUb1 * cytoplasm + nucleus_Foxo1_Pa0_Pd0_Pe1_pUb1 * nucleus + dnabound_Foxo1_Pa0_Pd0_Pe1_pUb1 * dnabound + cytoplasm_Foxo1_Pa0_Pd1_Pe0_pUb0 * cytoplasm + nucleus_Foxo1_Pa0_Pd1_Pe0_pUb0 * nucleus + dnabound_Foxo1_Pa0_Pd1_Pe0_pUb0 * dnabound + cytoplasm_Foxo1_Pa0_Pd1_Pe0_pUb1 * cytoplasm + nucleus_Foxo1_Pa0_Pd1_Pe0_pUb1 * nucleus + dnabound_Foxo1_Pa0_Pd1_Pe0_pUb1 * dnabound + cytoplasm_Foxo1_Pa0_Pd1_Pe1_pUb0 * cytoplasm + nucleus_Foxo1_Pa0_Pd1_Pe1_pUb0 * nucleus + dnabound_Foxo1_Pa0_Pd1_Pe1_pUb0 * dnabound + cytoplasm_Foxo1_Pa0_Pd1_Pe1_pUb1 * cytoplasm + nucleus_Foxo1_Pa0_Pd1_Pe1_pUb1 * nucleus + dnabound_Foxo1_Pa0_Pd1_Pe1_pUb1 * dnabound) / extracellular
- Foxo1_Pa1_tot = (cytoplasm_Foxo1_Pa1_Pd0_Pe0_pUb0 * cytoplasm + nucleus_Foxo1_Pa1_Pd0_Pe0_pUb0 * nucleus + dnabound_Foxo1_Pa1_Pd0_Pe0_pUb0 * dnabound + cytoplasm_Foxo1_Pa1_Pd0_Pe0_pUb1 * cytoplasm + nucleus_Foxo1_Pa1_Pd0_Pe0_pUb1 * nucleus + dnabound_Foxo1_Pa1_Pd0_Pe0_pUb1 * dnabound + cytoplasm_Foxo1_Pa1_Pd0_Pe1_pUb0 * cytoplasm + nucleus_Foxo1_Pa1_Pd0_Pe1_pUb0 * nucleus + dnabound_Foxo1_Pa1_Pd0_Pe1_pUb0 * dnabound + cytoplasm_Foxo1_Pa1_Pd0_Pe1_pUb1 * cytoplasm + nucleus_Foxo1_Pa1_Pd0_Pe1_pUb1 * nucleus + dnabound_Foxo1_Pa1_Pd0_Pe1_pUb1 * dnabound + cytoplasm_Foxo1_Pa1_Pd1_Pe0_pUb0 * cytoplasm + nucleus_Foxo1_Pa1_Pd1_Pe0_pUb0 * nucleus + dnabound_Foxo1_Pa1_Pd1_Pe0_pUb0 * dnabound + cytoplasm_Foxo1_Pa1_Pd1_Pe0_pUb1 * cytoplasm + nucleus_Foxo1_Pa1_Pd1_Pe0_pUb1 * nucleus + dnabound_Foxo1_Pa1_Pd1_Pe0_pUb1 * dnabound + cytoplasm_Foxo1_Pa1_Pd1_Pe1_pUb0 * cytoplasm + nucleus_Foxo1_Pa1_Pd1_Pe1_pUb0 * nucleus + dnabound_Foxo1_Pa1_Pd1_Pe1_pUb0 * dnabound + cytoplasm_Foxo1_Pa1_Pd1_Pe1_pUb1 * cytoplasm + nucleus_Foxo1_Pa1_Pd1_Pe1_pUb1 * nucleus + dnabound_Foxo1_Pa1_Pd1_Pe1_pUb1 * dnabound) / extracellular
- Foxo1_Pd0_tot = (cytoplasm_Foxo1_Pa0_Pd0_Pe0_pUb0 * cytoplasm + nucleus_Foxo1_Pa0_Pd0_Pe0_pUb0 * nucleus + dnabound_Foxo1_Pa0_Pd0_Pe0_pUb0 * dnabound + cytoplasm_Foxo1_Pa0_Pd0_Pe0_pUb1 * cytoplasm + nucleus_Foxo1_Pa0_Pd0_Pe0_pUb1 * nucleus + dnabound_Foxo1_Pa0_Pd0_Pe0_pUb1 * dnabound + cytoplasm_Foxo1_Pa0_Pd0_Pe1_pUb0 * cytoplasm + nucleus_Foxo1_Pa0_Pd0_Pe1_pUb0 * nucleus + dnabound_Foxo1_Pa0_Pd0_Pe1_pUb0 * dnabound + cytoplasm_Foxo1_Pa0_Pd0_Pe1_pUb1 * cytoplasm + nucleus_Foxo1_Pa0_Pd0_Pe1_pUb1 * nucleus + dnabound_Foxo1_Pa0_Pd0_Pe1_pUb1 * dnabound + cytoplasm_Foxo1_Pa1_Pd0_Pe0_pUb0 * cytoplasm + nucleus_Foxo1_Pa1_Pd0_Pe0_pUb0 * nucleus + dnabound_Foxo1_Pa1_Pd0_Pe0_pUb0 * dnabound + cytoplasm_Foxo1_Pa1_Pd0_Pe0_pUb1 * cytoplasm + nucleus_Foxo1_Pa1_Pd0_Pe0_pUb1 * nucleus + dnabound_Foxo1_Pa1_Pd0_Pe0_pUb1 * dnabound + cytoplasm_Foxo1_Pa1_Pd0_Pe1_pUb0 * cytoplasm + nucleus_Foxo1_Pa1_Pd0_Pe1_pUb0 * nucleus + dnabound_Foxo1_Pa1_Pd0_Pe1_pUb0 * dnabound + cytoplasm_Foxo1_Pa1_Pd0_Pe1_pUb1 * cytoplasm + nucleus_Foxo1_Pa1_Pd0_Pe1_pUb1 * nucleus + dnabound_Foxo1_Pa1_Pd0_Pe1_pUb1 * dnabound) / extracellular
- Foxo1_Pd1_tot = (cytoplasm_Foxo1_Pa0_Pd1_Pe0_pUb0 * cytoplasm + nucleus_Foxo1_Pa0_Pd1_Pe0_pUb0 * nucleus + dnabound_Foxo1_Pa0_Pd1_Pe0_pUb0 * dnabound + cytoplasm_Foxo1_Pa0_Pd1_Pe0_pUb1 * cytoplasm + nucleus_Foxo1_Pa0_Pd1_Pe0_pUb1 * nucleus + dnabound_Foxo1_Pa0_Pd1_Pe0_pUb1 * dnabound + cytoplasm_Foxo1_Pa0_Pd1_Pe1_pUb0 * cytoplasm + nucleus_Foxo1_Pa0_Pd1_Pe1_pUb0 * nucleus + dnabound_Foxo1_Pa0_Pd1_Pe1_pUb0 * dnabound + cytoplasm_Foxo1_Pa0_Pd1_Pe1_pUb1 * cytoplasm + nucleus_Foxo1_Pa0_Pd1_Pe1_pUb1 * nucleus + dnabound_Foxo1_Pa0_Pd1_Pe1_pUb1 * dnabound + cytoplasm_Foxo1_Pa1_Pd1_Pe0_pUb0 * cytoplasm + nucleus_Foxo1_Pa1_Pd1_Pe0_pUb0 * nucleus + dnabound_Foxo1_Pa1_Pd1_Pe0_pUb0 * dnabound + cytoplasm_Foxo1_Pa1_Pd1_Pe0_pUb1 * cytoplasm + nucleus_Foxo1_Pa1_Pd1_Pe0_pUb1 * nucleus + dnabound_Foxo1_Pa1_Pd1_Pe0_pUb1 * dnabound + cytoplasm_Foxo1_Pa1_Pd1_Pe1_pUb0 * cytoplasm + nucleus_Foxo1_Pa1_Pd1_Pe1_pUb0 * nucleus + dnabound_Foxo1_Pa1_Pd1_Pe1_pUb0 * dnabound + cytoplasm_Foxo1_Pa1_Pd1_Pe1_pUb1 * cytoplasm + nucleus_Foxo1_Pa1_Pd1_Pe1_pUb1 * nucleus + dnabound_Foxo1_Pa1_Pd1_Pe1_pUb1 * dnabound) / extracellular
- Foxo1_Pe0_tot = (cytoplasm_Foxo1_Pa0_Pd0_Pe0_pUb0 * cytoplasm + nucleus_Foxo1_Pa0_Pd0_Pe0_pUb0 * nucleus + dnabound_Foxo1_Pa0_Pd0_Pe0_pUb0 * dnabound + cytoplasm_Foxo1_Pa0_Pd0_Pe0_pUb1 * cytoplasm + nucleus_Foxo1_Pa0_Pd0_Pe0_pUb1 * nucleus + dnabound_Foxo1_Pa0_Pd0_Pe0_pUb1 * dnabound + cytoplasm_Foxo1_Pa0_Pd1_Pe0_pUb0 * cytoplasm + nucleus_Foxo1_Pa0_Pd1_Pe0_pUb0 * nucleus + dnabound_Foxo1_Pa0_Pd1_Pe0_pUb0 * dnabound + cytoplasm_Foxo1_Pa0_Pd1_Pe0_pUb1 * cytoplasm + nucleus_Foxo1_Pa0_Pd1_Pe0_pUb1 * nucleus + dnabound_Foxo1_Pa0_Pd1_Pe0_pUb1 * dnabound + cytoplasm_Foxo1_Pa1_Pd0_Pe0_pUb0 * cytoplasm + nucleus_Foxo1_Pa1_Pd0_Pe0_pUb0 * nucleus + dnabound_Foxo1_Pa1_Pd0_Pe0_pUb0 * dnabound + cytoplasm_Foxo1_Pa1_Pd0_Pe0_pUb1 * cytoplasm + nucleus_Foxo1_Pa1_Pd0_Pe0_pUb1 * nucleus + dnabound_Foxo1_Pa1_Pd0_Pe0_pUb1 * dnabound + cytoplasm_Foxo1_Pa1_Pd1_Pe0_pUb0 * cytoplasm + nucleus_Foxo1_Pa1_Pd1_Pe0_pUb0 * nucleus + dnabound_Foxo1_Pa1_Pd1_Pe0_pUb0 * dnabound + cytoplasm_Foxo1_Pa1_Pd1_Pe0_pUb1 * cytoplasm + nucleus_Foxo1_Pa1_Pd1_Pe0_pUb1 * nucleus + dnabound_Foxo1_Pa1_Pd1_Pe0_pUb1 * dnabound) / extracellular
- Foxo1_Pe1_tot = (cytoplasm_Foxo1_Pa0_Pd0_Pe1_pUb0 * cytoplasm + nucleus_Foxo1_Pa0_Pd0_Pe1_pUb0 * nucleus + dnabound_Foxo1_Pa0_Pd0_Pe1_pUb0 * dnabound + cytoplasm_Foxo1_Pa0_Pd0_Pe1_pUb1 * cytoplasm + nucleus_Foxo1_Pa0_Pd0_Pe1_pUb1 * nucleus + dnabound_Foxo1_Pa0_Pd0_Pe1_pUb1 * dnabound + cytoplasm_Foxo1_Pa0_Pd1_Pe1_pUb0 * cytoplasm + nucleus_Foxo1_Pa0_Pd1_Pe1_pUb0 * nucleus + dnabound_Foxo1_Pa0_Pd1_Pe1_pUb0 * dnabound + cytoplasm_Foxo1_Pa0_Pd1_Pe1_pUb1 * cytoplasm + nucleus_Foxo1_Pa0_Pd1_Pe1_pUb1 * nucleus + dnabound_Foxo1_Pa0_Pd1_Pe1_pUb1 * dnabound + cytoplasm_Foxo1_Pa1_Pd0_Pe1_pUb0 * cytoplasm + nucleus_Foxo1_Pa1_Pd0_Pe1_pUb0 * nucleus + dnabound_Foxo1_Pa1_Pd0_Pe1_pUb0 * dnabound + cytoplasm_Foxo1_Pa1_Pd0_Pe1_pUb1 * cytoplasm + nucleus_Foxo1_Pa1_Pd0_Pe1_pUb1 * nucleus + dnabound_Foxo1_Pa1_Pd0_Pe1_pUb1 * dnabound + cytoplasm_Foxo1_Pa1_Pd1_Pe1_pUb0 * cytoplasm + nucleus_Foxo1_Pa1_Pd1_Pe1_pUb0 * nucleus + dnabound_Foxo1_Pa1_Pd1_Pe1_pUb0 * dnabound + cytoplasm_Foxo1_Pa1_Pd1_Pe1_pUb1 * cytoplasm + nucleus_Foxo1_Pa1_Pd1_Pe1_pUb1 * nucleus + dnabound_Foxo1_Pa1_Pd1_Pe1_pUb1 * dnabound) / extracellular
- Foxo1_pUb0_tot = (cytoplasm_Foxo1_Pa0_Pd0_Pe0_pUb0 * cytoplasm + nucleus_Foxo1_Pa0_Pd0_Pe0_pUb0 * nucleus + dnabound_Foxo1_Pa0_Pd0_Pe0_pUb0 * dnabound + cytoplasm_Foxo1_Pa0_Pd0_Pe1_pUb0 * cytoplasm + nucleus_Foxo1_Pa0_Pd0_Pe1_pUb0 * nucleus + dnabound_Foxo1_Pa0_Pd0_Pe1_pUb0 * dnabound + cytoplasm_Foxo1_Pa0_Pd1_Pe0_pUb0 * cytoplasm + nucleus_Foxo1_Pa0_Pd1_Pe0_pUb0 * nucleus + dnabound_Foxo1_Pa0_Pd1_Pe0_pUb0 * dnabound + cytoplasm_Foxo1_Pa0_Pd1_Pe1_pUb0 * cytoplasm + nucleus_Foxo1_Pa0_Pd1_Pe1_pUb0 * nucleus + dnabound_Foxo1_Pa0_Pd1_Pe1_pUb0 * dnabound + cytoplasm_Foxo1_Pa1_Pd0_Pe0_pUb0 * cytoplasm + nucleus_Foxo1_Pa1_Pd0_Pe0_pUb0 * nucleus + dnabound_Foxo1_Pa1_Pd0_Pe0_pUb0 * dnabound + cytoplasm_Foxo1_Pa1_Pd0_Pe1_pUb0 * cytoplasm + nucleus_Foxo1_Pa1_Pd0_Pe1_pUb0 * nucleus + dnabound_Foxo1_Pa1_Pd0_Pe1_pUb0 * dnabound + cytoplasm_Foxo1_Pa1_Pd1_Pe0_pUb0 * cytoplasm + nucleus_Foxo1_Pa1_Pd1_Pe0_pUb0 * nucleus + dnabound_Foxo1_Pa1_Pd1_Pe0_pUb0 * dnabound + cytoplasm_Foxo1_Pa1_Pd1_Pe1_pUb0 * cytoplasm + nucleus_Foxo1_Pa1_Pd1_Pe1_pUb0 * nucleus + dnabound_Foxo1_Pa1_Pd1_Pe1_pUb0 * dnabound) / extracellular
- Foxo1_pUb1_tot = (cytoplasm_Foxo1_Pa0_Pd0_Pe0_pUb1 * cytoplasm + nucleus_Foxo1_Pa0_Pd0_Pe0_pUb1 * nucleus + dnabound_Foxo1_Pa0_Pd0_Pe0_pUb1 * dnabound + cytoplasm_Foxo1_Pa0_Pd0_Pe1_pUb1 * cytoplasm + nucleus_Foxo1_Pa0_Pd0_Pe1_pUb1 * nucleus + dnabound_Foxo1_Pa0_Pd0_Pe1_pUb1 * dnabound + cytoplasm_Foxo1_Pa0_Pd1_Pe0_pUb1 * cytoplasm + nucleus_Foxo1_Pa0_Pd1_Pe0_pUb1 * nucleus + dnabound_Foxo1_Pa0_Pd1_Pe0_pUb1 * dnabound + cytoplasm_Foxo1_Pa0_Pd1_Pe1_pUb1 * cytoplasm + nucleus_Foxo1_Pa0_Pd1_Pe1_pUb1 * nucleus + dnabound_Foxo1_Pa0_Pd1_Pe1_pUb1 * dnabound + cytoplasm_Foxo1_Pa1_Pd0_Pe0_pUb1 * cytoplasm + nucleus_Foxo1_Pa1_Pd0_Pe0_pUb1 * nucleus + dnabound_Foxo1_Pa1_Pd0_Pe0_pUb1 * dnabound + cytoplasm_Foxo1_Pa1_Pd0_Pe1_pUb1 * cytoplasm + nucleus_Foxo1_Pa1_Pd0_Pe1_pUb1 * nucleus + dnabound_Foxo1_Pa1_Pd0_Pe1_pUb1 * dnabound + cytoplasm_Foxo1_Pa1_Pd1_Pe0_pUb1 * cytoplasm + nucleus_Foxo1_Pa1_Pd1_Pe0_pUb1 * nucleus + dnabound_Foxo1_Pa1_Pd1_Pe0_pUb1 * dnabound + cytoplasm_Foxo1_Pa1_Pd1_Pe1_pUb1 * cytoplasm + nucleus_Foxo1_Pa1_Pd1_Pe1_pUb1 * nucleus + dnabound_Foxo1_Pa1_Pd1_Pe1_pUb1 * dnabound) / extracellular
- cytoplasm_Foxo1_tot = (cytoplasm_Foxo1_Pa0_Pd0_Pe0_pUb0 * cytoplasm + cytoplasm_Foxo1_Pa0_Pd0_Pe0_pUb1 * cytoplasm + cytoplasm_Foxo1_Pa0_Pd0_Pe1_pUb0 * cytoplasm + cytoplasm_Foxo1_Pa0_Pd0_Pe1_pUb1 * cytoplasm + cytoplasm_Foxo1_Pa0_Pd1_Pe0_pUb0 * cytoplasm + cytoplasm_Foxo1_Pa0_Pd1_Pe0_pUb1 * cytoplasm + cytoplasm_Foxo1_Pa0_Pd1_Pe1_pUb0 * cytoplasm + cytoplasm_Foxo1_Pa0_Pd1_Pe1_pUb1 * cytoplasm + cytoplasm_Foxo1_Pa1_Pd0_Pe0_pUb0 * cytoplasm + cytoplasm_Foxo1_Pa1_Pd0_Pe0_pUb1 * cytoplasm + cytoplasm_Foxo1_Pa1_Pd0_Pe1_pUb0 * cytoplasm + cytoplasm_Foxo1_Pa1_Pd0_Pe1_pUb1 * cytoplasm + cytoplasm_Foxo1_Pa1_Pd1_Pe0_pUb0 * cytoplasm + cytoplasm_Foxo1_Pa1_Pd1_Pe0_pUb1 * cytoplasm + cytoplasm_Foxo1_Pa1_Pd1_Pe1_pUb0 * cytoplasm + cytoplasm_Foxo1_Pa1_Pd1_Pe1_pUb1 * cytoplasm) / extracellular
- nucleus_Foxo1_tot = (nucleus_Foxo1_Pa0_Pd0_Pe0_pUb0 * nucleus + nucleus_Foxo1_Pa0_Pd0_Pe0_pUb1 * nucleus + nucleus_Foxo1_Pa0_Pd0_Pe1_pUb0 * nucleus + nucleus_Foxo1_Pa0_Pd0_Pe1_pUb1 * nucleus + nucleus_Foxo1_Pa0_Pd1_Pe0_pUb0 * nucleus + nucleus_Foxo1_Pa0_Pd1_Pe0_pUb1 * nucleus + nucleus_Foxo1_Pa0_Pd1_Pe1_pUb0 * nucleus + nucleus_Foxo1_Pa0_Pd1_Pe1_pUb1 * nucleus + nucleus_Foxo1_Pa1_Pd0_Pe0_pUb0 * nucleus + nucleus_Foxo1_Pa1_Pd0_Pe0_pUb1 * nucleus + nucleus_Foxo1_Pa1_Pd0_Pe1_pUb0 * nucleus + nucleus_Foxo1_Pa1_Pd0_Pe1_pUb1 * nucleus + nucleus_Foxo1_Pa1_Pd1_Pe0_pUb0 * nucleus + nucleus_Foxo1_Pa1_Pd1_Pe0_pUb1 * nucleus + nucleus_Foxo1_Pa1_Pd1_Pe1_pUb0 * nucleus + nucleus_Foxo1_Pa1_Pd1_Pe1_pUb1 * nucleus) / extracellular
- dnabound_Foxo1_tot = (dnabound_Foxo1_Pa0_Pd0_Pe0_pUb0 * dnabound + dnabound_Foxo1_Pa0_Pd0_Pe0_pUb1 * dnabound + dnabound_Foxo1_Pa0_Pd0_Pe1_pUb0 * dnabound + dnabound_Foxo1_Pa0_Pd0_Pe1_pUb1 * dnabound + dnabound_Foxo1_Pa0_Pd1_Pe0_pUb0 * dnabound + dnabound_Foxo1_Pa0_Pd1_Pe0_pUb1 * dnabound + dnabound_Foxo1_Pa0_Pd1_Pe1_pUb0 * dnabound + dnabound_Foxo1_Pa0_Pd1_Pe1_pUb1 * dnabound + dnabound_Foxo1_Pa1_Pd0_Pe0_pUb0 * dnabound + dnabound_Foxo1_Pa1_Pd0_Pe0_pUb1 * dnabound + dnabound_Foxo1_Pa1_Pd0_Pe1_pUb0 * dnabound + dnabound_Foxo1_Pa1_Pd0_Pe1_pUb1 * dnabound + dnabound_Foxo1_Pa1_Pd1_Pe0_pUb0 * dnabound + dnabound_Foxo1_Pa1_Pd1_Pe0_pUb1 * dnabound + dnabound_Foxo1_Pa1_Pd1_Pe1_pUb0 * dnabound + dnabound_Foxo1_Pa1_Pd1_Pe1_pUb1 * dnabound) / extracellular
- Foxo1_all = (cytoplasm_Foxo1_tot * extracellular + nucleus_Foxo1_tot * extracellular + dnabound_Foxo1_tot * extracellular) / extracellular
- ros_ext_conc = sc_ros * extracellular_ROS * extracellular / (navo * extracellular)
- ros_cyto_conc = sc_ros * ROS * cytoplasm / (navo * cytoplasm)
- PTP1B_plus_PTP1B_ox = (PTP1B * cytoplasm + PTP1B_ox * cytoplasm) / cytoplasm
- PTEN_plus_PTEN_ox = (PTEN * cytoplasm + PTEN_ox * cytoplasm) / cytoplasm
- NOX_total = (NOX_inact * cytoplasm + NOX * cytoplasm + NOX_deact * cytoplasm) / cytoplasm
- IRS_total = (IRS1 * cytoplasm + IRS1_TyrP * cytoplasm + IRS1_PolySerP * cytoplasm + IRS1_TyrP_PolySerP * cytoplasm) / cytoplasm
- InR_tot = (InR * cellsurface + Ins_InR * cellsurface + Ins_InR_P * cellsurface + Ins_2_InR_P * cellsurface + cytoplasm_InR * cytoplasm + cytoplasm_Ins_2_InR_P * cytoplasm + cytoplasm_Ins_InR_P * cytoplasm) / cytoplasm
- InR_bound = (Ins_2_InR_P * cellsurface + Ins_InR_P * cellsurface + Ins_InR * cellsurface) / cytoplasm
- InR_active = (Ins_2_InR_P * cellsurface + Ins_InR_P * cellsurface) / cytoplasm
- PI345P3_mol = sc_pip * PI345P3 * cytoplasm / cytoplasm
- PIP2_mol = sc_pip * PIP2 * cytoplasm / cytoplasm
- rosconc = ROS * cytoplasm / (navo * vcytoplasm)

Functions
- function_358(v) = v
- function_359(kexp, nucleus, nucleus_RNA_InR) = nucleus_RNA_InR * nucleus * kexp
- function_360(cytoplasm, cytoplasm_RNA_InR, kmdeg) = cytoplasm_RNA_InR * cytoplasm * kmdeg / cytoplasm
- function_361(cytoplasm, cytoplasm_RNA_InR, ktransl) = cytoplasm_RNA_InR * cytoplasm * ktransl / cytoplasm
- function_362(cytoplasm, cytoplasm_InR, kpdeg) = cytoplasm_InR * cytoplasm * kpdeg / cytoplasm
- function_363(kexp, nucleus, nucleus_RNA_SOD2) = nucleus_RNA_SOD2 * nucleus * kexp
- function_364(cytoplasm, cytoplasm_RNA_SOD2, kmdeg) = cytoplasm_RNA_SOD2 * cytoplasm * kmdeg / cytoplasm
- function_365(cytoplasm, cytoplasm_RNA_SOD2, ktransl) = cytoplasm_RNA_SOD2 * cytoplasm * ktransl / cytoplasm
- function_366(cytoplasm, cytoplasm_SOD2, kpdeg) = cytoplasm_SOD2 * cytoplasm * kpdeg / cytoplasm
- function_22(PKC_P, PP2A, cytoplasm, kminus12) = kminus12 * PP2A * cytoplasm * PKC_P * cytoplasm / cytoplasm
- function_23(AS160_P, cytoplasm, cytoplasm_GLUT4, k13, k13_basal) = (k13_basal + k13 * AS160_P * cytoplasm) * cytoplasm_GLUT4 * cytoplasm
- function_24(cellsurface, cellsurface_GLUT4, kminus13) = kminus13 * cellsurface_GLUT4 * cellsurface
- function_25(PTP1B, ROS, cytoplasm, k30f) = k30f * PTP1B * cytoplasm * ROS * cytoplasm / cytoplasm
- function_26(GSH, PTP1B_ox, cytoplasm, k30r) = k30r * PTP1B_ox * cytoplasm * GSH * cytoplasm / cytoplasm
- function_27(PTEN, ROS, cytoplasm, k31f) = k31f * PTEN * cytoplasm * ROS * cytoplasm / cytoplasm
- function_28(GSH, PTEN_ox, cytoplasm, k31r) = k31r * PTEN_ox * cytoplasm * GSH * cytoplasm / cytoplasm
- function_29(Ins, NOX_inact, cytoplasm, extracellular, k34f) = k34f * NOX_inact * cytoplasm * Ins * extracellular
- function_30(NOX, cytoplasm, k34r1) = k34r1 * NOX * cytoplasm * NOX * cytoplasm / cytoplasm
- function_31(NOX, cytoplasm, k34r2) = k34r2 * NOX * cytoplasm / cytoplasm
- function_32(NOX_deact, cytoplasm, k34r3) = k34r3 * NOX_deact * cytoplasm * NOX_deact * cytoplasm / cytoplasm
- function_33(NOX, cytoplasm, k35f) = k35f * NOX * cytoplasm / cytoplasm
- function_34(ROS, cytoplasm, cytoplasm_SOD2, k35r) = k35r * ROS * cytoplasm * cytoplasm_SOD2 * cytoplasm / cytoplasm
- function_35(Mt, cytoplasm, k36f) = k36f * Mt * cytoplasm / cytoplasm
- function_36(extracellular, extracellular_ROS, k_ros_perm) = k_ros_perm * extracellular_ROS * extracellular
- function_37(ROS, cytoplasm, extracellular, k_ros_perm) = k_ros_perm * extracellular / cytoplasm * ROS * cytoplasm
- function_38(GSH, ROS, cytoplasm, k38f) = k38f * GSH * cytoplasm * ROS * cytoplasm / cytoplasm
- function_39(GSSG, cytoplasm, k38r) = k38r * GSSG * cytoplasm / cytoplasm
- function_40(IRS1, IRp, Ins_2_InR_P, Ins_InR_P, cellsurface, cyto_vol, cytoplasm, k7) = cyto_vol * k7 * IRS1 * cytoplasm * (Ins_2_InR_P * cellsurface + Ins_InR_P * cellsurface) / IRp / cytoplasm
- function_41(IRS1_TyrP, PTP1B, cyto_vol, cytoplasm, kminus7a) = cyto_vol * kminus7a * PTP1B * cytoplasm * IRS1_TyrP * cytoplasm / cytoplasm
- function_42(IRS1, PKC_P, cyto_vol, cytoplasm, k2psp) = cyto_vol * k2psp * IRS1 * cytoplasm * PKC_P * cytoplasm / cytoplasm
- function_43(IRS1_PolySerP, PP2A, cyto_vol, cytoplasm, kminus7b) = cyto_vol * kminus7b * PP2A * cytoplasm * IRS1_PolySerP * cytoplasm / cytoplasm
- function_44(IRS1_TyrP, PKC_P, cyto_vol, cytoplasm, k2psp) = cyto_vol * k2psp * IRS1_TyrP * cytoplasm * PKC_P * cytoplasm / cytoplasm
- function_45(IRS1_TyrP_PolySerP, PP2A, cyto_vol, cytoplasm, kminus7b) = cyto_vol * kminus7b * PP2A * cytoplasm * IRS1_TyrP_PolySerP * cytoplasm / cytoplasm
- function_46(IRS1_TyrP, PI3K, cyto_vol, cytoplasm, k8) = cyto_vol * k8 * IRS1_TyrP * cytoplasm * PI3K * cytoplasm / cytoplasm
- function_47(IRS1_TyrP_PI3K, cyto_vol, cytoplasm, kminus8) = cyto_vol * kminus8 * IRS1_TyrP_PI3K * cytoplasm / cytoplasm
- function_48(cytoplasm, k_irs1_basal_syn) = k_irs1_basal_syn / cytoplasm
- function_49(IRS1, cytoplasm, k_irs1_basal_degr) = IRS1 * cytoplasm * k_irs1_basal_degr / cytoplasm
- function_50(IRS1_TyrP, cytoplasm, k_irs1_basal_degr) = IRS1_TyrP * cytoplasm * k_irs1_basal_degr / cytoplasm
- function_51(IRS1_PolySerP, cytoplasm, k_irs1_polyserp_degr) = IRS1_PolySerP * cytoplasm * k_irs1_polyserp_degr / cytoplasm
- function_52(IRS1_TyrP_PolySerP, cytoplasm, k_irs1_polyserp_degr) = IRS1_TyrP_PolySerP * cytoplasm * k_irs1_polyserp_degr / cytoplasm
- function_53(IKK_P, IRS1, Km51, cytoplasm, kcat51) = kcat51 * IRS1 * cytoplasm * IKK_P * cytoplasm / (Km51 + IRS1 * cytoplasm) / cytoplasm
- function_54(IRS1, JNK_P, Km52, cytoplasm, kcat52) = kcat52 * IRS1 * cytoplasm * JNK_P * cytoplasm / (Km52 + IRS1 * cytoplasm) / cytoplasm
- function_55(JNK, ROS, alpha_ox, cytoplasm, k42f) = k42f * alpha_ox * JNK * cytoplasm * ROS * cytoplasm / cytoplasm
- function_56(DUSP, JNK_P, cytoplasm, k42r) = k42r * JNK_P * cytoplasm * DUSP * cytoplasm / cytoplasm
- function_57(IKK, ROS, cytoplasm, k43f) = k43f * IKK * cytoplasm * ROS * cytoplasm / cytoplasm
- function_58(DUSP, IKK_P, cytoplasm, k43r) = k43r * IKK_P * cytoplasm * DUSP * cytoplasm / cytoplasm
- function_59(DUSP, ROS, cytoplasm, k32f) = k32f * DUSP * cytoplasm * ROS * cytoplasm / cytoplasm
- function_60(DUSP_ox, GSH, cytoplasm, k32r) = k32r * DUSP_ox * cytoplasm * GSH * cytoplasm / cytoplasm
- function_61(E2F1, cytoplasm, ksynth) = E2F1 * cytoplasm * ksynth / cytoplasm
- function_62(cytoplasm, cytoplasm_Foxo1_Pa0_Pd0_Pe0_pUb0, ktr) = cytoplasm_Foxo1_Pa0_Pd0_Pe0_pUb0 * cytoplasm * ktr
- function_63(ktr, nucleus, nucleus_Foxo1_Pa0_Pd0_Pe0_pUb0) = nucleus_Foxo1_Pa0_Pd0_Pe0_pUb0 * nucleus * ktr
- function_64(ktr, nucleus, nucleus_Foxo1_Pa0_Pd0_Pe0_pUb0) = nucleus_Foxo1_Pa0_Pd0_Pe0_pUb0 * nucleus * ktr
- function_65(dnabound, dnabound_Foxo1_Pa0_Pd0_Pe0_pUb0, ktr) = dnabound_Foxo1_Pa0_Pd0_Pe0_pUb0 * dnabound * ktr
- function_66(cytoplasm, cytoplasm_Foxo1_Pa0_Pd0_Pe0_pUb1, ktr) = cytoplasm_Foxo1_Pa0_Pd0_Pe0_pUb1 * cytoplasm * ktr
- function_67(ktr, nucleus, nucleus_Foxo1_Pa0_Pd0_Pe0_pUb1) = nucleus_Foxo1_Pa0_Pd0_Pe0_pUb1 * nucleus * ktr